MNXR182042: quinone reductase

Reaction: 2-demethylmenaquinone-10 (MNXM17199) + H(+) (MNXM1) + NADPH (MNXM738702) = NADP(+) (MNXM5) + 2-demethylmenaquinol-10 (MNXM8523)
Mass and charge balanced.
Compounds:
- 2-demethylmenaquinone-10 (MNXM17199; metacycM:CPD-9968), C60H86O2, charge 0, SMILES CC(C)=CCC/C(C)=C/CC/C(C)=C/CC/C(C)=C/CC/C(C)=C/CC/C(C)=C/CC/C(C)=C/CC/C(C)=C/CC/C(C)=C/CC/C(C)=C/CC1=CC(=O)C2=C(C=CC=C2)C1=O
- H(+) (MNXM1; mnx:PROTON), H, charge 1, SMILES [H+]
- NADPH (MNXM738702; chebi:57783), C21H26N7O17P3, charge -4, SMILES NC(=O)C1=CN([C@@H]2O[C@H](COP(=O)([O-])OP(=O)([O-])OC[C@H]3O[C@@H](N4C=NC5=C4N=CN=C5N)[C@H](OP(=O)([O-])[O-])[C@@H]3O)[C@@H](O)[C@H]2O)C=CC1
- NADP(+) (MNXM5; chebi:58349), C21H25N7O17P3, charge -3, SMILES NC(=O)C1=CC=C[N+]([C@@H]2O[C@H](COP(=O)([O-])OP(=O)([O-])OC[C@H]3O[C@@H](N4C=NC5=C4N=CN=C5N)[C@H](OP(=O)([O-])[O-])[C@@H]3O)[C@@H](O)[C@H]2O)=C1
- 2-demethylmenaquinol-10 (MNXM8523; chebi:84546), C60H88O2, charge 0, SMILES CC(C)=CCC/C(C)=C/CC/C(C)=C/CC/C(C)=C/CC/C(C)=C/CC/C(C)=C/CC/C(C)=C/CC/C(C)=C/CC/C(C)=C/CC/C(C)=C/CC1=CC(O)=C2C=CC=CC2=C1O
EC numbers: 1.6.5.2 (NAD(P)H dehydrogenase (quinone))

The same reaction in each source database:
- ModelSEED rxn36802 (quinone reductase; DT-diaphorase; NAD(P)H dehydrogenase; NAD(P)H dehydrogenase (quinone); NAD(P)H menadione reductase; NAD(P)H-quinone dehydrogenase; NAD(P)H-quinone oxidoreductase; NAD(P)H2 dehydrogenase (quinone); NAD(P)H: (quinone-acceptor)oxidoreductase; NAD(P)H: menadione oxidoreductase; NAD(P)H:(quinone-acceptor) oxidoreductase; NAD(P)H:quinone oxidoreductase; NADH-menadione reductase; NQO1; NQOR-RXN.c.metaexp.CPD-12119_CPD-9968_NADP_NADPH; QR1; dehydrogenase, reduced nicotinamide adenine dinucleotide (phosphate, quinone); diaphorase; flavoprotein NAD(P)H-quinone reductase; menadione oxidoreductase; menadione reductase; naphthoquinone reductase; p-benzoquinone reductase; phylloquinone reductase; reduced NAD(P)H dehydrogenase; reduced nicotinamide-adenine dinucleotide (phosphate) dehydrogenase; viologen accepting pyridine nucleotide oxidoreductase; vitamin K reductase; vitamin-K reductase): NADPH + H+ + DMK-10 = NADP + DMKH2-10
- ModelSEED rxn36878 (quinone reductase; DT-diaphorase; NAD(P)H dehydrogenase; NAD(P)H dehydrogenase (quinone); NAD(P)H menadione reductase; NAD(P)H-quinone dehydrogenase; NAD(P)H-quinone oxidoreductase; NAD(P)H2 dehydrogenase (quinone); NAD(P)H: (quinone-acceptor)oxidoreductase; NAD(P)H: menadione oxidoreductase; NAD(P)H:(quinone-acceptor) oxidoreductase; NAD(P)H:quinone oxidoreductase; NADH-menadione reductase; NQO1; NQOR-RXN.d.metaexp.CPD-12119_CPD-9968_NADP_NADPH; QR1; dehydrogenase, reduced nicotinamide adenine dinucleotide (phosphate, quinone); diaphorase; flavoprotein NAD(P)H-quinone reductase; menadione oxidoreductase; menadione reductase; naphthoquinone reductase; p-benzoquinone reductase; phylloquinone reductase; reduced NAD(P)H dehydrogenase; reduced nicotinamide-adenine dinucleotide (phosphate) dehydrogenase; viologen accepting pyridine nucleotide oxidoreductase; vitamin K reductase; vitamin-K reductase): NADPH + H+ + DMK-10 = NADP + DMKH2-10
